# Gastrotintestinal stromal tumor
KEGG disease H01591
Category: Cancer

Gastrointestinal stromal tumors (GISTs) are the most common mesenchymal tumors of the GI tract, arising from the interstitial cells of Cajal, or their precursor stem cells. GISTs account for about 80% of gastrointestinal sarcomas, with a mean annual incidence of 10-15 per million. Nearly 50-70% of the clinically apparent tumors arise in the stomach, 20-30% arise in the small intestine, 5-15% in the large intestine, and less than 5% in other locations. The genetic basis of GIST growth is a mutation of the KIT or PDGFRA gene leading to constitutional activation of receptor tyrosine kinases, which is the driving force behind tumor development.

Genes:
* (GIST) KIT (KIT proto-oncogene, receptor tyrosine kinase)
* (GIST) SDHB (succinate dehydrogenase complex iron sulfur subunit B)
* (GIST) SDHC (succinate dehydrogenase complex subunit C)
* (GISTPS) PDGFRA (platelet derived growth factor receptor alpha)

Pathways:
* Phospholipase D signaling pathway (hsa04072)
* PI3K-Akt signaling pathway (hsa04151)
* Oxidative phosphorylation (hsa00190)
* Citrate cycle (TCA cycle) (hsa00020)

Drugs:
* Imatinib mesylate (KIT positive)
* Sunitinib malate
* Regorafenib hydrate
* Avapritinib (PDGFRA mutaion positive)
* Ripretinib

Parent group:
* Solid tumor

Subgroups:
* GIST-plus syndrome (GISTPS)

Classification:
* Human diseases in ICD-11 classification > 02 Neoplasms > Malignant neoplasms, except primary neoplasms of lymphoid, haematopoietic, central nervous system or related tissues > Malignant neoplasms, stated or presumed to be primary, of specified sites, except of lymphoid, haematopoietic, central nervous system or related tissues > Malignant mesenchymal neoplasms > 2B5B  Gastrointestinal stromal tumour, primary site

Cross-references:
* ICD-11: 2B5B
* MeSH: D046152
* OMIM: 606764 175510

References:
* Yamamoto H and Oda Y. Gastrointestinal stromal tumor: recent advances in pathology and genetics. Pathol Int 65:9-18 (2015) PMID:25414046 [gene, drug]
* Alturkmani HJ et al. Beyond standard therapy: drugs under investigation for the treatment of gastrointestinal stromal tumor. Expert Opin Investig Drugs 24:1045-58 (2015) PMID:26098203 [description, gene, drug]
* Nishida T et al. The standard diagnosis, treatment, and follow-up of gastrointestinal stromal tumors based on guidelines. Gastric Cancer 19:3-14 (2016) PMID:26276366 [gene, drug]
* Corless CL. Gastrointestinal stromal tumors: what do we know now? Mod Pathol 27 Suppl 1:S1-16 (2014) PMID:24384849 [description, gene, drug]
* Beham AW et al. Gastrointestinal stromal tumors. Int J Colorectal Dis 27:689-700 (2012) PMID:22124674 [description, gene, drug]
* Janeway KA et al. Defects in succinate dehydrogenase in gastrointestinal stromal tumors lacking KIT and PDGFRA mutations. Proc Natl Acad Sci U S A 108:314-8 (2011) doi:10.1073/pnas.1009199108
